FADS1: innate immunity interactions
Curated in InnateDB. Organism: Homo sapiens.

- FADS1 interacts with DHCR7 (physical association). affinity chromatography technology, PMID 17353931; anti tag coimmunoprecipitation, epithelial cell, embryonic kidney cell line, PMID 17353931
- PAAF1 interacts with FADS1 (physical association). affinity chromatography technology, PMID 17353931; anti tag coimmunoprecipitation, epithelial cell, embryonic kidney cell line, PMID 17353931